theaflavin-3,3'-digallate
Homo sapiens, Comparative Toxicogenomics Database, MeSH C585473

Theaflavin-3,3'-digallate affects the expression of mRNA:
- ABCC2, ACCSL, ACOT6, ACRBP, ACTL6B, ADAM30, ADAM32, ADAM33, ADD2, ADGRF2P, ADGRG7, ADRA2B, ADTRP, AIPL1, ALLC, ALPG, AMPD1, AMZ1, ANKUB1, APOA4, APOL4, ARC, AREG, ASB15, ASIC4, ATOH1, ATP10B, ATP1A4, ATP1B4, ATP2A1, ATP2B2, AVIL, BAAT, BNC1, BNIPL, BOP1, BTLA, BTN1A1, BYSL, ZC3H11D, C1orf116, C1QTNF2, FAM194C, C5AR2, C9, C9orf152, CAPN11, CASS4, CC2D2B, CCDC17, CCDC62, CCDC70, CCL4, CCR1, CCR6, CD300E, CD33, CD3G, CD69, CDC42EP1, CDK5R1, CDX2, CEACAM4, CEBPA, CETP, CFAP141, CFAP161, CFAP206, CFAP276, CHAC1, CHD5, CHRM5, CHRNA3, CHRNA4, CLCN1, CLDN19, CLEC5A, CLEC7A, CMTM2, CNBD2, CNDP1, CNR1, COL11A2, CPLX3, CR2, CRYBB2, CYP26A1, CYP2B6, CYP4B1, CYP4F12, CYP7A1, DCAF12L1, DCAF4L1, DDIT3, DGKB, DHRS9, DKK4, DLX1, DNAAF1, DNAH11, DNAH12, DNASE2B, DOK2, DPPA3, DPPA5, DRC2, DRC7, DSCAML1, EBLN1, EDN1, EFNB1, EIF3CL, ELOA2, EPHA8, ERMN, ERRFI1, EVPL, EZHIP, F11, F13B, F2, F2RL3, F3, FABP12, FAM153A, FAM177B, FAM180A, SACK1C, FASLG, FCAMR, FCN3, FCRL5, FCRL6, FGD2, FGF17, FGF18, FLI1, FNDC7, FOXD3, FOXD4, FOXD4L1, FOXE3, FOXG1, FOXL1, FOXQ1, FRMD7, FRZB, FSCN3, GABRR1, GALNT14 (PMID 34925699)
- GARIN1A, GARIN4, GCNA, GDF9, GDPD3, GFI1B, GHSR, GJA9, GJB1, GJD4, GLT1D1, GLYATL2, GNAT1, GOLGA6A, GP5, GPBAR1, GPR162, GPR19, GPR25, GPR82, GPR83, GPHRB, GRIA2, GSDMC, GTPBP6, GUCY2C, H1-8, H3C3, HAND1, HERPUD1, HES1, HEY1, HGD, HHATL, HHIPL2, HMX1, HORMAD1, HORMAD2, HOXA10, HOXC10, HS3ST5, HSPA8, HTR1D, HTR5A, HUS1B, ID3, IER5L, IFNA2, IFNA5, IGDCC3, IL10, IL13, IL19, IL5RA, INAVA, INHBA, INSM2, INSYN2B, IQCN, IQUB, IRGC, ITGA2B, ITGB6, IZUMO1R, JAG2, KCNE3, KCNJ6, KCNK7, KCNT1, KIAA1614, KIF4B, KIT, KLK11, KLK14, KRT79, LAIR1, LAT2, LDB2, LDHAL6A, LDHAL6B, LGR5, LILRB5, LMAN1L, LRP1B, LRRC18, LRRC66, LSMEM1, LY9, MAB21L3, MAFB, MAGEB1, MALRD1, MATN4, MEP1B, MGAM, MIA, MKX, MLNR, MMP17, MORN3, MOS, MPL, MPZL2, MRAP2, MROH2B, MS4A5, MTFR2, MUC13, MUC5B, MYADML2, MYBPHL, MYLK3, MYO1A, MYO1F, MYOD1, NALF2, NCF4, NCKAP1L, NEUROG2, NKAIN3, NKX3-2, NLRP13, NLRP4, NLRP5, NOTUM, NOVA2, NR4A2, NRG1, NUSAP1, NXF5, OLIG1, OMG, OPN1SW, OR11H1, OR2A25, OR2K2, OR3A3, OR51I1, OR5B2, ORM2, OTOL1, OTOR, OTP, OTX2, PADI6, PATE1, PAX3, PBX4, PCDHA5, PCP4L1 (PMID 34925699)
- PCSK2, PDE2A, PDE3A, PEX5L, PGCKA1, PHOSPHO1, PKD1L1, PKD1L3, PKDREJ, PLA2G12B, PLA2G2F, PLEKHA6, PLIN1, PLPP2, PMP2, PPEF2, PRAP1, PRKAG3, PROKR1, PROZ, PTCRA, PTGDR2, PTGIR, PYGM, PYY, RAB39A, RAB44, RBFOX3, RBP7, RCAN2, RCVRN, RD3, RFX6, RGPD5, RGS18, RHEX, RHOH, RNF152, RSPO1, RSPO2, SCNN1B, SCX, SDR42E1, SELP, SELPLG, SERF1B, SERINC4, SERPINA6, SERPINB10, SERPINB5, SERPINC1, SFN, SH2D4B, SH2D7, SIGLEC1, SLAMF8, SLC10A6, SLC17A8, SLC20A1, SLC22A11, SLC22A13, SLC22A20P, SLC35F3, SLC45A2, SLC67A1-AS, SLC6A12, SLC6A13, SLC6A20, SLC6A3, SLC6A4, SLC6A7, SLCO1A2, SLCO2B1, SLIT1, SMIM23, SOSTDC1, SOWAHA, SOWAHB, SOX15, SOX30, SPACDR, SPDYA, SPDYC, SPDYE1, SPINK2, SPRY4, SPX, SST, ST8SIA6, STAB1, STAC2, STEAP1B, STK31, STK32B, SVOPL, SYCP2, SYCP3, SYNDIG1L, TAC4, TCAF2, CRIPTO, TEAD4, TECTA, TEF, TEX29, TLL2, TLR9, TMEM119, TMEM132E, TMEM150B, TMEM151A, TMEM178B, TMEM40, TMPRSS7, TNF, TNFRSF11A, TOGARAM2, TP53AIP1, TREM2, TRIM31, TRIM36, TRIM72, TRPM6, TRPV5, TSPO2, TTC22, TUBB8, TRARG1, UTS2, VCX2, VIL1, VSIG2, VSNL1, VSX2, VWA3A, WDR38, WDR86, WNT16, WNT6, WNT7A, WT1, ZAR1, ZAR1L, ZFYVE28, ZNF385C, ZNF431, ZNF432, ZNF534, ZNF556, ZNF705A (PMID 34925699)
- ZP2 (PMID 34925699)

Theaflavin-3,3'-digallate results in decreased expression of protein:
- BCL2, BECN1, HIF1A, HSPA1A, HSPA5, MAP1LC3B (PMID 34350509)
- BAX, CASP3, H2AX (PMID 34925699)
- BCL2L1, CCND1, CDK4 (PMID 30769778)
- CTSL (PMID 34138966)

Theaflavin-3,3'-digallate results in decreased secretion of protein:
- IL1B, IL6, TNF (PMID 37651426)
- ANG, VEGFA (PMID 34350509)

Theaflavin-3,3'-digallate results in increased expression of protein:
- BAX, CDKN1B, FAS, TNFRSF10B (PMID 30769778)

Theaflavin-3,3'-digallate results in increased activity of protein:
- CASP3, CASP8, CASP9 (PMID 30769778)

Theaflavin-3,3'-digallate binds to protein:
- ACE2 (PMID 34138966)

Theaflavin-3,3'-digallate results in increased phosphorylation of protein:
- CHEK2 (PMID 30769778)

Theaflavin-3,3'-digallate results in decreased expression of mRNA:
- ERN1 (PMID 34350509)

Theaflavin-3,3'-digallate results in increased cleavage of protein:
- PARP1 (PMID 30769778)

Interactions in context:
- theaflavin-3,3'-digallate inhibits the reaction [EGF protein results in increased phosphorylation of AKT1 protein] (PMID 12931129)
- [Methotrexate co-treated with theaflavin-3,3'-digallate] results in decreased secretion of ANG protein (PMID 34350509)
- [Methotrexate co-treated with theaflavin-3,3'-digallate] results in increased expression of BAX protein (PMID 34350509)
- [Methotrexate co-treated with theaflavin-3,3'-digallate] results in decreased expression of BCL2 protein (PMID 34350509)
- [Methotrexate co-treated with theaflavin-3,3'-digallate] results in decreased expression of BECN1 protein (PMID 34350509)
- [Methotrexate co-treated with theaflavin-3,3'-digallate] results in increased expression of and results in increased cleavage of and results in increased activity of CASP3 protein (PMID 34350509)
- theaflavin-3,3'-digallate results in increased expression of and results in increased cleavage of and results in increased activity of CASP3 protein (PMID 34350509)
- [Methotrexate co-treated with theaflavin-3,3'-digallate] results in increased expression of and results in increased cleavage of and results in increased activity of CASP9 protein (PMID 34350509)
- theaflavin-3,3'-digallate results in increased expression of and results in increased cleavage of and results in increased activity of CASP9 protein (PMID 34350509)
- CDKN1B promotes the reaction [theaflavin-3,3'-digallate results in decreased expression of CCND1 protein] (PMID 30769778)
- CDKN1B promotes the reaction [theaflavin-3,3'-digallate results in decreased expression of CDK4 protein] (PMID 30769778)
- CDKN1B promotes the reaction [theaflavin-3,3'-digallate results in decreased expression of and results in decreased phosphorylation of RB1 protein] (PMID 30769778)
- [Methotrexate co-treated with theaflavin-3,3'-digallate] results in increased expression of DDIT3 protein (PMID 34350509)
- theaflavin-3,3'-digallate inhibits the reaction [EGF protein results in increased activity of SP1 protein] (PMID 12931129)
- theaflavin-3,3'-digallate inhibits the reaction [EGF protein results in increased expression of FAS mRNA] (PMID 12931129)
- theaflavin-3,3'-digallate inhibits the reaction [EGF protein results in increased expression of FAS protein] (PMID 12931129)
- theaflavin-3,3'-digallate results in increased ubiquitination of and results in increased degradation of and results in decreased expression of EGFR protein (PMID 16353237)
- [Methotrexate co-treated with theaflavin-3,3'-digallate] results in decreased expression of ERN1 mRNA (PMID 34350509)
- [Methotrexate co-treated with theaflavin-3,3'-digallate] results in decreased expression of HIF1A protein (PMID 34350509)
- [Methotrexate co-treated with theaflavin-3,3'-digallate] results in decreased expression of HSPA1A protein (PMID 34350509)
- [Methotrexate co-treated with theaflavin-3,3'-digallate] results in decreased expression of HSPA5 protein (PMID 34350509)
- theaflavin-3,3'-digallate inhibits the reaction [lipopolysaccharide, E coli O55-B5 results in increased expression of IL1B mRNA] (PMID 27871911)
- theaflavin-3,3'-digallate inhibits the reaction [lipopolysaccharide, E coli O55-B5 results in increased expression of IL6 mRNA] (PMID 27871911)
- [Methotrexate co-treated with theaflavin-3,3'-digallate] results in decreased expression of MAP1LC3B protein (PMID 34350509)
- theaflavin-3,3'-digallate results in decreased expression of and results in decreased phosphorylation of RB1 protein (PMID 30769778)
- [Methotrexate co-treated with theaflavin-3,3'-digallate] results in decreased expression of SQSTM1 protein (PMID 34350509)
- theaflavin-3,3'-digallate inhibits the reaction [lipopolysaccharide, E coli O55-B5 results in increased expression of TNF mRNA] (PMID 27871911)
- [Methotrexate co-treated with theaflavin-3,3'-digallate] results in decreased secretion of VEGFA protein (PMID 34350509)
- [Methotrexate co-treated with theaflavin-3,3'-digallate] results in decreased expression of and results in decreased splicing of XBP1 mRNA (PMID 34350509)
- theaflavin-3,3'-digallate results in decreased expression of and results in decreased splicing of XBP1 mRNA (PMID 34350509)

Effects on cell and tissue processes:
- [Methotrexate co-treated with theaflavin-3,3'-digallate] results in increased activation of cysteine-type endopeptidase activity involved in apoptotic process, in Synoviocytes, Cells, Cultured (PMID 34350509)
- theaflavin-3,3'-digallate results in increased activation of cysteine-type endopeptidase activity involved in apoptotic process, in Synoviocytes, Cells, Cultured (PMID 34350509)
- theaflavin-3,3'-digallate results in increased activation of cysteine-type endopeptidase activity involved in apoptotic process, in Ovary, Cell Line, Tumor (PMID 30769778)
- CHEK2 promotes the reaction [theaflavin-3,3'-digallate results in increased apoptotic process], in Ovary, Cell Line, Tumor (PMID 30769778)
- theaflavin-3,3'-digallate affects cellular response to fluoride, in Intestine, Small, Epithelial Cells, Cell Line (PMID 37433353)
- [theaflavin-3,3'-digallate affects cellular response to fluoride] which results in decreased uptake of Fluorides, in Intestine, Small, Epithelial Cells, Cell Line (PMID 37433353)
- theaflavin-3,3'-digallate results in increased defense response to virus, in Keratinocytes, Cells, Cultured (PMID 37651426)
- [theaflavin-3,3'-digallate affects the expression of CDH1 protein] which results in increased establishment of skin barrier, in Keratinocytes, Cells, Cultured (PMID 37651426)
- [theaflavin-3,3'-digallate affects the expression of TJP1 protein] which results in increased establishment of skin barrier, in Keratinocytes, Cells, Cultured (PMID 37651426)
- theaflavin-3,3'-digallate results in increased fluoride export across plasma membrane, in Intestine, Small, Epithelial Cells, Cell Line (PMID 37433353)
- [theaflavin-3,3'-digallate results in decreased induction by virus of host cytokine production] which results in decreased secretion of IL1B protein, in Keratinocytes, Cells, Cultured (PMID 37651426)
- [theaflavin-3,3'-digallate results in decreased induction by virus of host cytokine production] which results in decreased secretion of IL6 protein, in Keratinocytes, Cells, Cultured (PMID 37651426)
- [theaflavin-3,3'-digallate results in decreased induction by virus of host cytokine production] which results in decreased secretion of TNF protein, in Keratinocytes, Cells, Cultured (PMID 37651426)
- theaflavin-3,3'-digallate results in increased lysosomal lumen pH elevation, in A549 Cells, Endosomes (PMID 34138966)
- theaflavin-3,3'-digallate affects microvillus organization, in Intestine, Small, Epithelial Cells, Cell Line (PMID 37433353)
- theaflavin-3,3'-digallate results in increased negative regulation of G0 to G1 transition, in Ovary, Cell Line, Tumor (PMID 30769778)
- theaflavin-3,3'-digallate results in increased negative regulation of granulosa cell apoptotic process, in Granulosa Cells, Cells, Cultured (PMID 34925699)
- theaflavin-3,3'-digallate results in increased negative regulation of mitotic cell cycle phase transition, in Ovary, Cell Line, Tumor (PMID 30769778)
- theaflavin-3,3'-digallate results in increased positive regulation of cellular response to oxidative stress, in Granulosa Cells, Cells, Cultured (PMID 34925699)
- theaflavin-3,3'-digallate inhibits the reaction [[EGF protein results in increased positive regulation of cholesterol biosynthetic process] which results in increased abundance of Cholesterol Esters], in MCF-7 Cells (PMID 12931129)
- theaflavin-3,3'-digallate inhibits the reaction [[EGF protein results in increased positive regulation of fatty acid biosynthetic process] which results in increased abundance of Fatty Acids, Nonesterified], in MCF-7 Cells (PMID 12931129)
- theaflavin-3,3'-digallate results in decreased viral entry into host cell, in A549 Cells (PMID 34138966)
